SdaR regulon
Shewanella woodyi ATCC 51908, RegPrecise 3

Biological process: Glycerate utilization
Effector: Glycerate
Regulator family: SdaR
Regulator locus tag: Swoo_3130
Regulog: SdaR - Shewanellaceae
Regulator type: Transcription factor
Regulation mode: repressor
Size: 2 genes in 1 operons
Method: comparative genomics reconstruction; positions are relative to the first gene's start codon

Regulated operons:
- grtP-garK. Site: TATTGTGCATGCGCACAATA at -155 (score 6.3). Genes: grtP (Swoo_3133): D-glycerate transporter, GntP family; garK (Swoo_3134): Glycerate kinase (EC 2.7.1.31).
